MNXR185642: reaction in the MetaNetX namespace

Reaction: (6Z,9Z,12Z)-octadecatrienoyl-containing glycerolipid + 2 FERROCYTOCHROME-B5 + O2 = a (9Z,12Z)-octadeca-9,12-dien-6-ynoyl-containing glycerolipid + 2 FERRICYTOCHROME-B5 + 2 H2O
Not balanced or not checked.

The same reaction in each source database:
- ModelSEED rxn44284: O2 + 2 H+ + 2 FERROCYTOCHROME-B5 + Gamma-linolenoyl-groups = 2 H2O + 2 FERRICYTOCHROME-B5 + CPD-17280
